nsp1 from SARS-CoV-2 inhibits translation initiation in the host cell
Homo sapiens pathway, WikiPathways WP5027
Classified as: severe acute respiratory syndrome; translation initiation pathway; viral infectious disease; COVID-19

The pathway depicted how nsp1 from SARS-CoV 2 may inhibit translation in the host cell (Yuan S et al 2020, PubMed 33188728). nsp1 protein competes with the EIF3J subunit of the EIF3s complex for binding to the 40S ribosomal subunit. The resulted 43S pre-initiation complex can no longer load the mRNA from the host cell for starting translation.

Interactions (the order is not curated; it follows the arrows of the diagram):
1. Eukaryotic translation initiation factor 3 complex:EIF3B:EIF3H:EIF3I:EIF3G:EIF3D:EIF3J:EIF3E:EIF3C:EIF3A:EIF3F complex binds 40S cytosolic small ribosomal subunit
2. 40S cytosolic small ribosomal subunit => Eukaryotic translation initiation factor 3 complex:EIF3B:EIF3H:EIF3I:EIF3G:EIF3D:EIF3J:EIF3E:EIF3C:EIF3A:EIF3F:40S cytosolic small ribosomal subunit:EIF5:EIF1A (EIF1AX):EIF1 complex
3. Eukaryotic translation initiation factor 3 complex:EIF3B:EIF3H:EIF3I:EIF3G:EIF3D:EIF3J:EIF3E:EIF3C:EIF3A:EIF3F:40S cytosolic small ribosomal subunit:EIF5:EIF1A (EIF1AX):EIF1 complex => 43S Pre-initiation Complex:Eukaryotic translation initiation factor 3 complex:EIF3B:EIF3H:EIF3I:EIF3G:EIF3D:EIF3J:EIF3E:EIF3C:EIF3A:EIF3F:40S cytosolic small ribosomal subunit:EIF5:EIF1A (EIF1AX):EIF1:Ternary complex:met-tRNAi:EIF2S2:EIF2S3:EIF2S1 complex
4. 43S Pre-initiation Complex:Eukaryotic translation initiation factor 3 complex:EIF3B:EIF3H:EIF3I:EIF3G:EIF3D:EIF3J:EIF3E:EIF3C:EIF3A:EIF3F:40S cytosolic small ribosomal subunit:EIF5:EIF1A (EIF1AX):EIF1:Ternary complex:met-tRNAi:EIF2S2:EIF2S3:EIF2S1 complex -> Load mRNA and start translation (dashed line)
5. EIF1A (EIF1AX) binds 40S cytosolic small ribosomal subunit
6. EIF5 binds 40S cytosolic small ribosomal subunit
7. EIF1 binds 40S cytosolic small ribosomal subunit
8. nsp1 -| EIF3J
9. Ternary complex:met-tRNAi:EIF2S2:EIF2S3:EIF2S1 complex binds Eukaryotic translation initiation factor 3 complex:EIF3B:EIF3H:EIF3I:EIF3G:EIF3D:EIF3J:EIF3E:EIF3C:EIF3A:EIF3F:40S cytosolic small ribosomal subunit:EIF5:EIF1A (EIF1AX):EIF1 complex

Genes and proteins (16): EIF3B, EIF3H, EIF3I, EIF3G, EIF3D, EIF3J, EIF3E, EIF3C, EIF3A, EIF3F, EIF2S2, EIF2S3, EIF5, EIF2S1, EIF1AX, EIF1

Metabolites: met-tRNAi

Notes on components:
- nsp1: wikidata Q90038952
- EIF1A (EIF1AX): Also known as EIF1AX
References:
- Yuan S et al. (2020) Nonstructural Protein 1 of SARS-CoV-2 Is a Potent Pathogenicity Factor Redirecting Host Protein Synthesis Machinery toward Viral RNA. Mol Cell. PMID 33188728